Organism: Sus scrofa
Source: miRTarBase
Content: experimentally tested microRNA to target interactions; genes are those of the organism named

Repressed targets with strong evidence (1):
- SMAD4 (SMAD family member 4): Luciferase reporter assay, Western blotting, Immunoprecipitaion (IP), Immunohistochemistry (IHC), qRT-PCR; PMID 33148612

microRNA: ssc-miR-29c
